Type: synthetic organic

Targets:
1. CB1 receptor [CNR1] (agonist, non-selective; pKi 7.5; human; PMID 22284817)
2. CB2 receptor [CNR2] (agonist, non-selective; pKi 7.7; human; PMID 22284817)

Ligand: CB-13